Strictosidine activation in Apocynaceae: towards a "nuclear time bomb"?
Strictosidine activation in Apocynaceae: towards a "nuclear time bomb"?. Grégory Guirimand, et al. BMC Plant Biol. 2010;10:182-182. PMC3095312, F1

Monoterpene indole alkaloid (MIA) biosynthetic pathway showing the common entry to the pathway through the biosynthesis of strictosidine and its subsequent deglucosylation leading to species-specific end-products identified in Catharanthus roseus and Rauvolfia serpentina. The biosynthetic pathways of MIA precursors and the first MIA biosynthetic steps are common to all MIA-producing species (dark grey background). The species-specific MIA chemical diversity is exemplified in C. roseus and R. serpentina (light greys background) where major advances in molecular biology of MIA biosynthesis have been performed. Chemical structures are coloured in red (indolic moieties), in black (monoterpenoid moieties) and in blue (glucose). Cr, C. roseus (yellow); Rs, R. serpentina (green); STR, strictosidine synthase; SGD, strictosidine β-D-glucosidase; RGD, raucaffricine β-D-glucosidase.

Automatic matches of the figure's words to Homo sapiens gene names (unchecked): COCH
